Rv0130 (3-hydroxyacyl-thioester dehydratase Z, P9WNP3), Mycobacterium tuberculosis H37Rv

Lipid metabolism enzyme curated in SwissLipids (SLP:000001286). Curated reactions: 3.

- (2E)-butenoyl-CoA + H2O => (3R)-3-hydroxybutanoyl-CoA [RHEA:17851]
- (2E)-decenoyl-CoA + H2O => (3R)-3-hydroxydecanoyl-CoA [RHEA:45994]
- (2E)-hexenoyl-CoA + H2O => (3R)-hydroxyhexanoyl-CoA [RHEA:46722]